Chlorodiphenyl (54% Chlorine)
organism not stated, Comparative Toxicogenomics Database, MeSH D020111

Interactions in context:
- Chlorodiphenyl (54% Chlorine) binds to and results in increased activity of AHR protein (PMID 24389113)
- Chlorodiphenyl (54% Chlorine) inhibits the reaction [(1R-(exo,exo))-3-(4-fluorophenyl)-8-methyl-8- azabicyclo(3.2.1)octane-2-carboxylic acid, methyl ester binds to SLC6A3 protein] (PMID 23933243)
